Ortholog: adrenergic receptor alpha-2B
KEGG ortholog K04139
Symbol: ADRA2B

Pathways:
- cGMP-PKG signaling pathway (map04022)
- Neuroactive ligand-receptor interaction (map04080)
- Hormone signaling (map04081)
- Neuroactive ligand signaling (map04082)

Functional classification:
- KEGG Orthology (KO) > Brite Hierarchies > Protein families: signaling and cellular processes > G protein-coupled receptors
- G protein-coupled receptors > Rhodopsin family > Biogenic amine > Adrenaline

Genes in model organisms:
- Homo sapiens (human): ADRA2B
- Mus musculus (house mouse): Adra2b
- Rattus norvegicus (rat): Adra2b
- Danio rerio (zebrafish): LOC100330650, adra2b

Cross-references:
- GO: 0004938

References:
- Chen WM et al. Molecular cloning and characterization of a mouse alpha 2C2 adrenoceptor subtype gene. Biochim Biophys Acta 1171:219-23 (1992) PMID:1336396
